EC 1.1.1.318: eugenol synthase (BRENDA) (part 1 of 2)
Reaction: eugenol + a carboxylate + NADP+ = a coniferyl ester + NADPH + H+
Class: Oxidoreductases > Acting on the CH-OH group of donors > With NAD+ or NADP+ as acceptor
Synonyms: CbEGS1, CbEGS2, chavicol/eugenol synthase, DcE(I)GS1, DcEGS1, EGS, EGS1, EGS2, eugenol synthase 1, eugenol synthase 2, eugenol synthase 3, eugenol synthase 4, eugenol synthase 5, eugenol synthase 6, eugenol synthase 7, eugenol synthase 8, eugenol/isoeugenol synthase, IEGS1, IEGS2, LtCES1, More, ObEGS1, ObEGS2, ObEGS3, ObEGS4, ObEGS5, ObEGS6, ObEGS7, ObEGS8, PhEGS1, RcEGS1, RhEGS1
BRENDA pathways: phenylpropanoid biosynthesis
MetaCyc pathways: eugenol and isoeugenol biosynthesis

Protein in Ocimum basilicum: EGS1 (Q15GI4) [Hoffmann 2011, Louie 2007, Koeduka 2006, Dhar 2020]; studied in [Koeduka 2008]; A0A1B2U6R8 [Anand 2016]; A0A1B2U6R8, A0A1B2U6S4, A0A1B2U6T3, A0A7S9C1H0, A0A7S9C1M1, A0A7U3PJH6, EGS1 (Q15GI4) [Reddy 2021]; EGS1 (Q15GI4) (var. keshkeni luvelou) [Rezaie 2020]
Reaction and mechanism in Ocimum basilicum: eugenol + a carboxylate + NADP+ = a coniferyl ester + NADPH + H+ (eugenol synthase catalyzes the reductive displacement of acetate from the propenyl side chain of the substrate coniferyl acetate to produce the allyl-phenylpropene eugenol, two-step reaction mechanism involving the formation of a quinone-methide prior to reduction, overview. The formation of this intermediate is promoted by a hydrogen-bonding network that favors deprotonation of the substrate's 4-hydroxyl group and disfavors binding of the acetate moiety, akin to a push-pull catalytic mechanism, involvement of a quinone-methide, a conjugated enone, intermediate in the bond cleavage) [Louie 2007]; eugenol + a carboxylate + NADP+ = a coniferyl ester + NADPH + H+ (reaction mechanism, overview) [Koeduka 2006]
Natural substrates and products in Ocimum basilicum: 4-coumaryl acetate + NADPH + H+ -> chavicol + acetate + NADP+ [Hoffmann 2011]; coniferyl acetate + NADPH + H+ -> eugenol + acetate + NADP+ [Hoffmann 2011, Koeduka 2008, Louie 2007, Koeduka 2006]; specificity of EGS for the production of allyl phenols in heterologically EGS expressing Fragaria x ananassa fruits [Hoffmann 2011]; coniferyl acetate + NADPH + H+ <=> eugenol + acetate + NADP+ [Reddy 2021, Dhar 2020, Rezaie 2020]; 4-coumaryl acetate + NADPH + H+ <=> chavicol + acetate + NADP+ [Rezaie 2020]
Substrates and products in Ocimum basilicum: coniferyl acetate + NADPH + H+ -> eugenol + acetate + NADP+ (ObEGS1 uses a quinone methide intermediate-based mechanism to generate an intermediate to which the reductive transfer of the reducing hydride can then be easily accomplished. the enzyme acts on the substrate via a push-pull mechanism, removing the proton of the para hydroxyl group and promoting the cleavage of the acetyl group. In the resultant quinone-methide intermediate, the C7 atom serves as the acceptor of the hydride ion from NADPH) [Koeduka 2008]; cinnamyl acetate + NADPH + H+ -> ? + acetate + NADP+ [Louie 2007]; determinants of the regioselectivity of the EGS-catalyzed reduction reaction, overview [Louie 2007]; coniferyl acetate + NADPH + H+ -> eugenol + acetate + NADP+ (product: GC-MS analysis product analysis) [Koeduka 2006]; coniferyl acetate + NADPH + H+ -> eugenol + acetate + NADP+ [Anand 2016]; no substrate: 4-coumaryl acetate, cinnamyl acetate [Anand 2016]; 4-coumaryl acetate + NADPH + H+ <=> chavicol + acetate + NADP+ [Reddy 2021]; GC-MS analysis of products formed in Escherichia coli recombinantly expressing ObEGS isozymes [Reddy 2021]; no activity with 4-coumaryl acetate. GC-MS analysis of products formed in Escherichia coli recombinantly expressing ObEGS isozymes [Reddy 2021]
Cofactors in Ocimum basilicum: NADPH [Hoffmann 2011, Koeduka 2006, Reddy 2021, Dhar 2020, Rezaie 2020]; NADPH (enzyme binding structure, overview) [Louie 2007]; NADP+ [Reddy 2021, Dhar 2020, Rezaie 2020]
Inhibitors (-) in Ocimum basilicum: (7S,8S)-ethyl (7,8-methylene)-dihydroferulate (EMDF, a mixed competitive inhibitor, chemical synthesis, and enzyme binding structure, overview. Key interactions between EMDF and the EGS holoenzyme include stacking of the phenyl ring of EMDF against the cofactor's nicotinamide ring and a water-mediated hydrogen-bonding interaction between the EMDF 4-hydroxy group and the side-chain amino moiety of a conserved lysine residue, Lys132) [Louie 2007]
KM in Ocimum basilicum: 0.7 mM for coniferyl acetate (pH 6.5, 25°C) [Anand 2016]
kcat in Ocimum basilicum: 0.004 s-1 for coniferyl acetate (pH 6.5, 25°C) [Anand 2016]
kcat/KM in Ocimum basilicum: 0.006 mM-1 s-1 for coniferyl acetate (pH 6.5, 25°C) [Anand 2016]
Function in Ocimum basilicum: evolution (EGS is structurally related to the shortchain dehydrogenase/reductases, SDRs, and in particular, enzymes in the isoflavone-reductase-like subfamily) [Louie 2007]; metabolism (the enzyme is involved in the biosynthesis of phenylpropenes, overview) [Louie 2007]; structure of a ternary complex of EGS bound to the cofactor NADP(H) and a mixed competitive inhibitor (7S,8S)-ethyl (7,8-methylene)-dihydroferulate, binding interactions within the EGS active site, overview [Louie 2007]; physiological function (catalytic involvement in EGS of the conserved Lys132 in preparing the phenolic substrate for quinone methide formation through the proton-relay network) [Louie 2007]; evolution (the phenylpropene-forming eugenol synthase, EGS, belongs to a structural family of NADPH-dependent reductases that also includes isoeugenol synthase, IGS, pinoresinol-lariciresinol reductase, isoflavone reductase, and phenylcoumaran benzylic ether reductase, evolution and function of EGS1 and IGS1, overview) [Koeduka 2006]; evolution (Ocimum basilicum contains 8 isozymes of eugenol synthase, EGS. The enzymes belong to the PIP family, named after the first three identified members, pinoresinollariciresinol reductase (PLR), isoflavone reductase (IFR), and phenylcoumaran benzylic ether reductase (PCBER)) [Reddy 2021]; metabolism (PGT-enriched BAHD acyltransferases, encoded by genes ObCAAT1 and ObCAAT2, convert coniferyl alcohol to coniferyl acetate which is the first committed step towards eugenol synthesis, followed by reduction of coniferyl acetate to eugenol and acetate catalyzed by eugenol synthase EGS1. Both ObCAAT1 and ObCAAT2 in combination with ObEGS1 produce eugenol The phenylpropene biosynthesis is not coupled to lignification in sweet basil. Plant phenylpropanoid pathway, overview) [Dhar 2020]; ObCAAT1-RNAi transgenic lines show decreased levels of eugenol and accumulation of coniferyl alcohol and its derivatives [Dhar 2020]; physiological function (sweet basil (Ocimum basilicum) plants produce its characteristic phenylpropene-rich essential oil in specialized structures known as peltate glandular trichomes (PGTs). Eugenol and chavicol are the major phenylpropenes produced by sweet basil varieties. Eugenol is derived from coniferyl acetate by a reaction catalysed by eugenol synthase) [Dhar 2020]
Expression in Ocimum basilicum: up-regulated (methyl jasmonate, pectinase, and infection by a fungus can induce eugenol production in aseptically grown roots) [Reddy 2021]; up-regulated (methyl jasmonate, pectinase, and infection by fungus can induce eugenol production in aseptically grown roots) [Reddy 2021]; up-regulated (eugenol synthase (gene egs1) is induced by cold stress, temperatures 10°C for 48 h and 4°C for 12, 24 and 48 h increase the expression level of EGS1. In plants exposed to 10°C for 48 h, the contents of methyleugenol and methylchavicol are positively associated with the expression levels of EGS1 and eugenol O-methyl transferase (EOMT). A positive correlation is also found between cinnamate 4-hydroxylase (C4H) expression and eugenol, methyleugenol, and methylchavicol contents under 4°C for 12 h) [Rezaie 2020]
Localisation in Ocimum basilicum: cytosol [Reddy 2021, Rezaie 2020]
Source tissue in Ocimum basilicum: flower [Koeduka 2008]; glandular trichome [Koeduka 2006]; flower (higher transcript levels especially in young leaves and inflorescence, levels are positively correlated with eugenol contents) [Anand 2016]; leaf (higher transcript levels especially in young leaves and inflorescence, levels are positively correlated with eugenol contents) [Anand 2016]; leaf [Reddy 2021, Rezaie 2020]; leaf (leaves and leaves stripped of PGTs) [Reddy 2021]; isozyme expression analysis in different tissues, transcriptome analysis, overview. Isozyme EGS1 is mainly expressed in peltate glandular trichomes (PGTs) and only very weakly in leaves, not in roots and leaves stripped of PGTs [Reddy 2021]; isozyme expression analysis in different tissues, transcriptome analysis, overview. Isozyme EGS2 is mainly expressed in peltate glandular trichomes (PGTs) and only very weakly in leaves and roots, but not in leaves stripped of PGTs [Reddy 2021]; isozyme expression analysis in different tissues, transcriptome analysis, overview. Isozyme EGS3 is expressed in peltate glandular trichomes (PGTs) and roots, but not in leaves and leaves stripped of PGTs [Reddy 2021]; isozyme expression analysis in different tissues, transcriptome analysis, overview. Isozyme EGS4 is expressed in all tissues analyzed with highest expression levels in peltate glandular trichomes, followed by roots [Reddy 2021]; isozyme expression analysis in different tissues, transcriptome analysis, overview. Isozyme EGS5 is expressed in all tissues analyzed with highest expression levels in peltate glandular trichomes, followed by roots, and very low expression levels in all leaves [Reddy 2021]; isozyme expression analysis in different tissues, transcriptome analysis, overview. Isozyme EGS6 is mainly expressed in roots, it also shows weak expression in peltate glandular trichomes (PGTs) and leaves, but no expression in leaves stripped of PGTs [Reddy 2021]; isozyme expression analysis in different tissues, transcriptome analysis, overview. Isozyme EGS7 is expressed in all tissues analyzed with highest expression levels in leaves and leaves stripped of peltate glandular trichomes [Reddy 2021]; isozyme expression analysis in different tissues, transcriptome analysis, overview. Isozyme EGS8 is mainly expressed in roots, it also shows weak expression in peltate glandular trichomes (PGTs), but no expression in leaves and leaves stripped of PGTs [Reddy 2021]; peltate glandular trichome (PGT) [Reddy 2021]
Source tissue in Ocimum basilicum: root (the amount of eugenol produced in roots of aseptically-grown plants under elicitation is much lower than the amount produced in roots of soil-grown plants. This might be because of the different external factors and multiple stress conditions experienced in soil as compared to aseptic conditions) [Reddy 2021]; leaf (in leaves, not in leaf stripped of PGTs) [Dhar 2020]; no expression of EGS1 in roots [Dhar 2020]; peltate glandular trichome (PGTs) [Dhar 2020]; secretory trichome [Rezaie 2020]
Post-translational modification in Ocimum basilicum: posttranscriptional modifications can regulate eugenol synthase in the roots of sweet basil [Reddy 2021]
Variants in Ocimum basilicum: recombinant Ocimum basilicum EGS transient overexpression in agroinfiltrated fruits leads to a substantial increase in the accumulation of chavicol and eugenol the endogenous phenylpropene pathway and the EGS protein compete for common substrates, specificity of EGS for the production of allyl phenols [Hoffmann 2011]
Subunits in Ocimum basilicum: homodimer (monomer or homodimer, inter-monomer association within the dimer, monomeric EGS is likely the functionally relevant form) [Louie 2007]; monomer (monomer or homodimer, inter-monomer association within the dimer, monomeric EGS is likely the functionally relevant form) [Louie 2007]; x * 60000, recombinant GST-tagged enzyme, SDS-PAGE [Dhar 2020]
pH optimum in Ocimum basilicum: 6.5 (assay at) [Louie 2007, Koeduka 2006]; 6 (assay at) [Dhar 2020]
Temperature optimum in Ocimum basilicum: 25 °C (assay at) [Louie 2007]; 28 °C (assay at) [Koeduka 2006]; 22 °C (assay at room temperature) [Dhar 2020]
Crystal structure in Ocimum basilicum: wild-type native apo-EGS, EGS as binary complex with cofactor NADPH or mixed competitive inhibitor (7S,8S)-ethyl (7,8-methylene)-dihydroferulate, or holo-EGS as ternary complex of bound to NADPH and inhibitor, from 0.1 M sodium succinate, pH 5.5, 5 mM NADP+, 0.3 M KCl, 2 mM DTT and 21% w/v PEG 3350, or from 0.1 M MOPSO, pH 6.5-7.0, 5 mM NADP+, 0.3 M KNO3, 2 mM DTT, and 28% w/v PEG monomethylether 5000, at 4°C, X-ray diffraction structure determination and analysis at 1.6-1.8 A resolution, modeling [Louie 2007]; homology modeling of structure [Anand 2016]
Cloning in Ocimum basilicum: EGS1 expression in Fragaria x ananassa cv. Elsanta via transfection with Agrobacterium tumefaciens strain AGL0, downregulation of chalcone synthase via antisense construct in parallel [Hoffmann 2011]; DNA and amino acid sequence determination and analysis [Louie 2007]; DNA and amino acid sequence determination and analysis, sequence comparisons and phylogenetic analysis, quantitative expression analysis [Koeduka 2006]; gene EGS1, genotyping and phylogenetic analysis, quantitative RT-PCR expression analysis, recombinant Agrobacterium-mediated expression of YFP-tagged isozyme in Nicotiana benthamiana leaf cell cytosol under control of the CaMV35S promoter. Analysis of ObEGS1 and ObEGS4 endogenous promoters shows the presence of different cis regulatory elements, expression pattern. An AC-II element is found in ObEGS1 promoter and a MYB biding site (MBS) is found in ObEGS4 [Reddy 2021]; gene EGS2, genotyping and phylogenetic analysis, quantitative RT-PCR expression analysis, recombinant Agrobacterium-mediated expression of YFP-tagged isozyme in Nicotiana benthamiana leaf cell cytosol under control of the CaMV35S promoter [Reddy 2021]; gene EGS3, genotyping and phylogenetic analysis, quantitative RT-PCR expression analysis, recombinant Agrobacterium-mediated expression of YFP-tagged isozyme in Nicotiana benthamiana leaf cell cytosol under control of the CaMV35S promoter [Reddy 2021]; gene EGS4, genotyping and quantitative RT-PCR expression analysis, recombinant Agrobacterium-mediated expression of YFP-tagged isozyme in Nicotiana benthamiana leaf cell cytosol under control of the CaMV35S promoter. Analysis of ObEGS1 and ObEGS4 endogenous promoters shows the presence of different cis regulatory elements, expression pattern. An AC-II element is found in ObEGS1 promoter and a MYB biding site (MBS) is found in ObEGS4 [Reddy 2021]; gene EGS5, genotyping and phylogenetic analysis, quantitative RT-PCR expression analysis, recombinant Agrobacterium-mediated expression of YFP-tagged isozyme in Nicotiana benthamiana leaf cell cytosol under control of the CaMV35S promoter [Reddy 2021]; gene EGS6, genotyping and phylogenetic analysis, quantitative RT-PCR expression analysis, recombinant Agrobacterium-mediated expression of YFP-tagged isozyme in Nicotiana benthamiana leaf cell cytosol under control of the CaMV35S promoter [Reddy 2021]; gene EGS7, genotyping and phylogenetic analysis, quantitative RT-PCR expression analysis, recombinant Agrobacterium-mediated expression of YFP-tagged isozyme in Nicotiana benthamiana leaf cell cytosol under control of the CaMV35S promoter [Reddy 2021]
Cloning in Ocimum basilicum: gene EGS8, genotyping and phylogenetic analysis, quantitative RT-PCR expression analysis, recombinant Agrobacterium-mediated expression of YFP-tagged isozyme in Nicotiana benthamiana leaf cell cytosol under control of the CaMV35S promoter [Reddy 2021]; gene EGS1, recombinant expression of GST-tagged enzyme in Escherichia coli strain BL21(DE3). Transient coexpression of ObCAAT1 and/o ObCAAT2 with ObEGS1 under control of CMV 35S promoter in Nicotiana benthamiana leaves via Agrobacterium tumefaciens transfection, the transgenic leaves produce eugenol only when external coniferyl alcohol is added [Dhar 2020]; gene egs1, quantitative real-time PCR enzyme expression analysis [Rezaie 2020]
Purification in Ocimum basilicum: recombinant GST-tagged enzyme EGS1 from Escherichia coli strain BL21(DE3) by glutathione affinity chromatography [Dhar 2020]
Names used in Ocimum basilicum: EGS [Hoffmann 2011, Koeduka 2008, Louie 2007, Koeduka 2006]; ObEGS1 [Koeduka 2008, Reddy 2021, Dhar 2020]; EGS1 [Koeduka 2006, Dhar 2020, Rezaie 2020]; eugenol synthase 1 [Koeduka 2006, Reddy 2021, Dhar 2020, Rezaie 2020]; eugenol synthase 2 [Reddy 2021]; eugenol synthase 3 [Reddy 2021]; eugenol synthase 4 [Reddy 2021]; eugenol synthase 5 [Reddy 2021]; eugenol synthase 6 [Reddy 2021]; eugenol synthase 7 [Reddy 2021]; eugenol synthase 8 [Reddy 2021]; ObEGS2 [Reddy 2021]; ObEGS3 [Reddy 2021]; ObEGS4 [Reddy 2021]; ObEGS5 [Reddy 2021]; ObEGS6 [Reddy 2021]; ObEGS7 [Reddy 2021]; ObEGS8 [Reddy 2021]

Protein in Clarkia breweri: studied in [Koeduka 2008]
Natural substrates and products in Clarkia breweri: coniferyl acetate + NADPH + H+ -> eugenol + acetate + NADP+ [Koeduka 2008]
Substrates and products in Clarkia breweri: coniferyl acetate + NADPH + H+ -> eugenol + acetate + NADP+ (CbEGS1 is specific for isoeugenol production) [Koeduka 2008]
Cofactors in Clarkia breweri: NADPH [Koeduka 2008]
KM in Clarkia breweri: 0.0933 mM for coniferyl acetate (CbEGS1, pH 6.5, 28°C) [Koeduka 2008]; 0.3105 mM for coniferyl acetate (CbEGS2, pH 6.5, 28°C) [Koeduka 2008]
kcat in Clarkia breweri: 0.25 s-1 for coniferyl acetate (CbEGS2, pH 6.5, 28°C) [Koeduka 2008]; 0.26 s-1 for coniferyl acetate (CbEGS1, pH 6.5, 28°C) [Koeduka 2008]
kcat/KM in Clarkia breweri: 0.8 mM-1 s-1 for coniferyl acetate (CbEGS2, pH 6.5, 28°C) [Koeduka 2008]; 2.8 mM-1 s-1 for coniferyl acetate (CbEGS1, pH 6.5, 28°C) [Koeduka 2008]
Specific activity in Clarkia breweri: 1.98 µmol/min/mg (purified native, wild-type CbEGS, pH 6.5, 28°C) [Koeduka 2008]
Function in Clarkia breweri: physiological function (plants synthesize the volatile phenylpropene compounds eugenol and isoeugenol to serve in defense against herbivores and pathogens and to attract pollinators. Clarkia breweri flowers emit a mixture of eugenol and isoeugenol. Eugenol and isoeugenol differ in the position of the double bond in the propene side chain) [Koeduka 2008]
Source tissue in Clarkia breweri: flower (the highest specific activity levels of eugenol synthase are found in the stamens, followed closely by the pistil and petals) [Koeduka 2008]; petal [Koeduka 2008]; pistil [Koeduka 2008]; stamen [Koeduka 2008]
Variants in Clarkia breweri: F84V/I87Y (site-directed mutagenesis, the CbEGS1 mutant plants show increased isoeugenol production and an altered eugenol/isoeugenol ratio compared to the wild-type enzyme) [Koeduka 2008]; F86V/I89Y (site-directed mutagenesis, the CbEGS2 mutant plants show increased isoeugenol production and an altered eugenol/isoeugenol ratio compared to the wild-type enzyme) [Koeduka 2008]
Subunits in Clarkia breweri: x * 38000, recombinant nontagged CbEGS2, SDS-PAGE, x * 36000, recombinant nontagged CbEGS1, SDS-PAGE [Koeduka 2008]
Molecular weight in Clarkia breweri: 36000 Da (x * 38000, recombinant nontagged CbEGS2, SDS-PAGE, x * 36000, recombinant nontagged CbEGS1, SDS-PAGE) [Koeduka 2008]; 38000 Da (x * 38000, recombinant nontagged CbEGS2, SDS-PAGE, x * 36000, recombinant nontagged CbEGS1, SDS-PAGE) [Koeduka 2008]
pH optimum in Clarkia breweri: 6.5 (assay at) [Koeduka 2008]
Temperature optimum in Clarkia breweri: 28 °C (assay at) [Koeduka 2008]
Cloning in Clarkia breweri: DNA and amino acid sequence determination and analysis, sequence comparisons and phylogenetic analysis, expression of nontagged and of His-tagged CbEGS1 and CbEGS2 in Escherichia coli [Koeduka 2008]
Purification in Clarkia breweri: native EGS 118fold from petals by alternating steps of anion exchange and hydrophobic interaction chromatography, co-purification with isoeugenol synthase, EC 1.1.1.319. Recombinant His-tagged CbEGS1 and CbEGS2 from Escherichia coli by nickel affinity chromatography [Koeduka 2008]
Names used in Clarkia breweri: CbEGS1 [Koeduka 2008]; CbEGS2 [Koeduka 2008]; EGS [Koeduka 2008]

Protein in Ocimum kilimandscharicum: A0A1B2U6T4 [Anand 2016, Singh 2020]
Natural substrates and products in Ocimum kilimandscharicum: coniferyl acetate + NADPH + H+ <=> eugenol + acetate + NADP+ [Singh 2020]
Substrates and products in Ocimum kilimandscharicum: 4-coumaryl acetate + NADPH + H+ -> chavicol + acetate + NADP+ [Anand 2016]; coniferyl acetate + NADPH + H+ -> eugenol + acetate + NADP+ [Anand 2016]; no substrate: cinnamyl acetate [Anand 2016]
Cofactors in Ocimum kilimandscharicum: NADP+ [Singh 2020]; NADPH [Singh 2020]
KM in Ocimum kilimandscharicum: 0.41 mM for coniferyl acetate (pH 6.5, 25°C) [Anand 2016]; 0.55 mM for 4-coumaryl acetate (pH 6.5, 25°C) [Anand 2016]
kcat in Ocimum kilimandscharicum: 0.003 s-1 for coniferyl acetate (pH 6.5, 25°C) [Anand 2016]; 0.011 s-1 for 4-coumaryl acetate (pH 6.5, 25°C) [Anand 2016]
kcat/KM in Ocimum kilimandscharicum: 0.007 mM-1 s-1 for coniferyl acetate (pH 6.5, 25°C) [Anand 2016]; 0.019 mM-1 s-1 for 4-coumaryl acetate (pH 6.5, 25°C) [Anand 2016]
Function in Ocimum kilimandscharicum: metabolism (unlike camphor, eugenol accumulates more in roots. But the absence of the eugenol synthase gene in roots indicates long distance transport from aerial tissues. In silico co-expression analysis indicates the potential involvement of ATP-binding cassette, multidrug and toxic compound extrusion, and sugar transporters in eugenol transport. Ocimum spp. display metabolite partitioning between aerial and root tissues, strict partitioning of metabolites between the aerial shoot system (including young leaves, mature leaves, inflorescence, and flowers) and underground root system. Tissue-specific expression of terpenoid and phenylpropanoid pathway related genes in Ocimum kilimandscharicum. Transcriptomic analysis revealed the highest egs1 expression in young leaves followed by that in flowers, both of which accumulated considerably less amounts of eugenol. The sugar transporter(s) might be involved in partitioning eugenol in roots) [Singh 2020]
Source tissue in Ocimum kilimandscharicum: flower (higher transcript levels especially in young leaves and inflorescence, levels are positively correlated with eugenol contents) [Anand 2016]; leaf (higher transcript levels especially in young leaves and inflorescence, levels are positively correlated with eugenol contents) [Anand 2016]; flower [Singh 2020]; inflorescence [Singh 2020]; leaf (young and mature, gene egs1 is expressed in young leaves) [Singh 2020]; unlike camphor, eugenol accumulates more in roots. But the absence of the eugenol synthase gene in roots indicates long distance transport from aerial tissues. In silico co-expression analysis indicates the potential involvement of ATP-binding cassette, multidrug and toxic compound extrusion, and sugar transporters in eugenol transport. Ocimum kilimandscharicum roots accumulate a large amount of eugenol (56.6%) with low amount of camphor (16%). Gene egs1 is expressed in young leaves and flowers [Singh 2020]
Crystal structure in Ocimum kilimandscharicum: homology modeling of structure [Anand 2016]
Names used in Ocimum kilimandscharicum: EGS1 [Singh 2020]; eugenol synthase 1 [Singh 2020]

Protein in Larrea tridentata: studied in [Vassao 2007]
Reaction and mechanism in Larrea tridentata: eugenol + a carboxylate + NADP+ = a coniferyl ester + NADPH + H+ (reaction mechanism, detailed overview) [Vassao 2007]
Natural substrates and products in Larrea tridentata: 4-coumaryl acetate + NADPH + H+ -> chavicol + acetate + NADP+ [Vassao 2007]; coniferyl acetate + NADPH + H+ -> eugenol + acetate + NADP+ [Vassao 2007]
Substrates and products in Larrea tridentata: 4-coumaryl acetate + NADPH + H+ -> chavicol + acetate + NADP+ (product: GC-MS analysis product analysis) [Vassao 2007]; coniferyl acetate + NADPH + H+ -> eugenol + acetate + NADP+ (product: GC-MS analysis product analysis) [Vassao 2007]
Cofactors in Larrea tridentata: NADPH [Vassao 2007]
KM in Larrea tridentata: 0.21 mM for 4-coumaryl acetate (pH 7.5, 30°C, recombinant enzyme) [Vassao 2007]; 0.29 mM for coniferyl acetate (pH 7.5, 30°C, recombinant enzyme) [Vassao 2007]
kcat in Larrea tridentata: 6.46 s-1 for coniferyl acetate (pH 7.5, 30°C, recombinant enzyme) [Vassao 2007]; 6.8 s-1 for 4-coumaryl acetate (pH 7.5, 30°C, recombinant enzyme) [Vassao 2007]
kcat/KM in Larrea tridentata: 19500 mM-1 s-1 for 4-coumaryl acetate (pH 7.5, 30°C, recombinant enzyme) [Vassao 2007]; 22000 mM-1 s-1 for coniferyl acetate (pH 7.5, 30°C, recombinant enzyme) [Vassao 2007]
Function in Larrea tridentata: the enzyme is a PIP reductase homologue [Vassao 2007]
Source tissue in Larrea tridentata: leaf [Vassao 2007]
pH optimum in Larrea tridentata: 7.5 (assay at) [Vassao 2007]
Temperature optimum in Larrea tridentata: 30 °C (assay at) [Vassao 2007]
Cloning in Larrea tridentata: DNA and amino acid sequence determination and analysis, phylogenetic analysis, expression in GST-tagged Escherichia coli strain BL21 [Vassao 2007]
Purification in Larrea tridentata: recombinant GST-taged enzyme from Escherichia coli strain BL21 by glutathione affinity chromatography and dialysis [Vassao 2007]
Names used in Larrea tridentata: chavicol/eugenol synthase [Vassao 2007]; LtCES1 [Vassao 2007]

Protein in Daucus carota subsp. sativus: A0A166G7A0 (orange genotype) [Yahyaa 2019]
Natural substrates and products in Daucus carota subsp. sativus: coniferyl acetate + NADPH + H+ <=> eugenol + acetate + NADP+ [Yahyaa 2019]
Substrates and products in Daucus carota subsp. sativus: purified recombinant DcE(I)GS1 catalyzes the formation of eugenol (70% of total products, EC 1.1.1.318), as well as isoeugenol (30% of total products,, EC 1.1.1.319) from coniferyl acetate [Yahyaa 2019]
Cofactors in Daucus carota subsp. sativus: NADP+ [Yahyaa 2019]; NADPH [Yahyaa 2019]
Function in Daucus carota subsp. sativus: distribution of aromatic volatiles in different parts of the carrot plants, overview [Yahyaa 2019]; physiological function (eugenol/isoeugenol synthase (DcE(I)GS1) is an NADPH-dependent enzyme that converts coniferyl acetate to eugenol. This enzyme exhibits dual product specificity and yields propenylphenol isoeugenol alongside allylphenol eugenol) [Yahyaa 2019]
Source tissue in Daucus carota subsp. sativus: leaf (young and mature leaves) [Yahyaa 2019]; quantitative RT-PCR enzyme expression analysis in different tissues. Distribution of aromatic volatiles in different parts of the carrot plants, overview [Yahyaa 2019]; root [Yahyaa 2019]; seed [Yahyaa 2019]
pH optimum in Daucus carota subsp. sativus: 7 (recombinant His-tagged enzyme) [Yahyaa 2019]
pH range in Daucus carota subsp. sativus: 4-8 (activity range) [Yahyaa 2019]
Temperature optimum in Daucus carota subsp. sativus: 30 °C (recombinant His-tagged enzyme) [Yahyaa 2019]
Cloning in Daucus carota subsp. sativus: gene DcEGS1, DNA and amino acid sequence determination and analysis, phylogenetic analysis, quantitative RT-PCR enzyme expression analysis, recombinant expression of C-terminally His-tagged enzyme in Escherichia coli [Yahyaa 2019]
Purification in Daucus carota subsp. sativus: recombinant His-tagged enzyme from Escherichia coli by nickel affinity chromatography [Yahyaa 2019]
Names used in Daucus carota subsp. sativus: DcE(I)GS1 [Yahyaa 2019]; DcEGS1 [Yahyaa 2019]; eugenol/isoeugenol synthase [Yahyaa 2019]; see also EC 1.1.1.319 [Yahyaa 2019]

Protein in Petunia x hybrida: cv. Mitchell [Koeduka 2008]; EGS1 (B2WSN1) [Koeduka 2013]
Natural substrates and products in Petunia x hybrida: coniferyl acetate + NADPH + H+ -> eugenol + acetate + NADP+ (PhEGS1 converts coniferyl acetate to eugenol) [Koeduka 2008]
Substrates and products in Petunia x hybrida: coniferyl acetate + NADPH + H+ -> eugenol + acetate + NADP+ [Koeduka 2008]
Cofactors in Petunia x hybrida: NADPH [Koeduka 2008]
KM in Petunia x hybrida: 0.2453 mM for coniferyl acetate (PhEGS1, pH 6.5, 28°C) [Koeduka 2008]
kcat in Petunia x hybrida: 0.6 s-1 for coniferyl acetate (PhEGS1, pH 6.5, 28°C) [Koeduka 2008]
kcat/KM in Petunia x hybrida: 2.4 mM-1 s-1 for coniferyl acetate (PhEGS1, pH 6.5, 28°C) [Koeduka 2008]
Function in Petunia x hybrida: physiological function (plants synthesize the volatile phenylpropene compounds eugenol and isoeugenol to serve in defense against herbivores and pathogens and to attract pollinators. Petunia hybrida flowers emit mostly isoeugenol with small amounts of eugenol. Eugenol and isoeugenol differ in the position of the double bond in the propene side chain) [Koeduka 2008]; physiological function (introduction of petunia coniferyl alcohol acetyltransferase (CFAT) and eugenol synthase (EGS) into hybrid aspen. The overexpression of EGS alone results in a subtle increase in either eugenol or eugenol glycosides, and the overexpression of both CFAT and EGS results in significant increases in the levels of both eugenol and eugenol glycosides which are nonetheless lower than the increases seen with overexpression of CFAT alone) [Koeduka 2013]
Source tissue in Petunia x hybrida: flower (PhEGS1 is expressed specifically in the scent-producing parts of the flowers, limbs and tube, but not in other parts of the flowers nor in leaves) [Koeduka 2008]
Variants in Petunia x hybrida: Q86V/L89Y (site-directed mutagenesis, the mutant plants show increased isoeugenol production and an altered eugenol/isoeugenol ratio compared to the wild-type enzyme) [Koeduka 2008]
pH optimum in Petunia x hybrida: 6.5 (assay at) [Koeduka 2008]
Temperature optimum in Petunia x hybrida: 28 °C (assay at) [Koeduka 2008]
Cloning in Petunia x hybrida: DNA and amino acid sequence determination and analysis, sequence comparisons and phylogenetic analysis [Koeduka 2008]
Names used in Petunia x hybrida: EGS [Koeduka 2008, Koeduka 2013]; PhEGS1 [Koeduka 2008]

References:
[Vassao 2007] Vassao, D.; Kim, S.; Milhollan, J.; Eichinger, D.; Davin, L.; Lewis, N. A pinoresinol-lariciresinol reductase homologue from the creosote bush (Larrea tridentata) catalyzes the efficient in vitro conversion of p-coumaryl/coniferyl alcohol esters into the allylphenols chavicol/eugenol, but not the propenylphenols p-anol/isoeug (2007), Arch. Biochem. Biophys., 465, 209-218.
[Hoffmann 2011] Hoffmann, T.; Kurtzer, R.; Skowranek, K.; Kiessling, P.; Fridman, E.; Pichersky, E.; Schwab, W. Metabolic engineering in strawberry fruit uncovers a dormant biosynthetic pathway (2011), Metab. Eng., 13, 527-531.
[Koeduka 2008] Koeduka, T.; Louie, G.V.; Orlova, I.; Kish, C.M.; Ibdah, M.; Wilkerson, C.G.; Bowman, M.E.; Baiga, T.J.; Noel, J.P.; Dudareva, N.; Pichersky, E. The multiple phenylpropene synthases in both Clarkia breweri and Petunia hybrida represent two distinct protein lineages (2008), Plant J., 54, 362-374.
[Louie 2007] Louie, G.V.; Baiga, T.J.; Bowman, M.E.; Koeduka, T.; Taylor, J.H.; Spassova, S.M.; Pichersky, E.; Noel, J.P. Structure and reaction mechanism of basil eugenol synthase (2007), PLoS ONE, 2, e993.
[Koeduka 2006] Koeduka, T.; Fridman, E.; Gang, D.; Vassao, D.; Jackson, B.; Kish, C.; Orlova, I.; Spassova, S.; Lewis, N.; Noel, J.; Baiga, T.; Dudareva, N.; Pichersky, E. Eugenol and isoeugenol, characteristic aromatic constituents of spices, are biosynthesized via reduction of a coniferyl alcohol ester (2006), Proc. Natl. Acad. Sci. USA, 103, 10128-10133.
[Koeduka 2013] Koeduka, T.; Suzuki, S.; Iijima, Y.; Ohnishi, T.; Suzuki, H.; Watanabe, B.; Shibata, D.; Umezawa, T.; Pichersky, E.; Hiratake, J. Enhancement of production of eugenol and its glycosides in transgenic aspen plants via genetic engineering (2013), Biochem. Biophys. Res. Commun., 436, 73-78.
[Anand 2016] Anand, A.; Jayaramaiah, R.H.; Beedkar, S.D.; Singh, P.A.; Joshi, R.S.; Mulani, F.A.; Dholakia, B.B.; Punekar, S.A.; Gade, W.N.; Thulasiram, H.V.; Giri, A.P. Comparative functional characterization of eugenol synthase from four different Ocimum species: Implications on eugenol accumulation (2016), Biochim. Biophys. Acta, 1864, 1539-1547.
[Reddy 2021] Reddy, V.A.; Li, C.; Nadimuthu, K.; Tjhang, J.G.; Jang, I.C.; Rajani, S. Sweet basil has distinct synthases for eugenol biosynthesis in glandular trichomes and roots with different regulatory mechanisms (2021), Int. J. Mol. Sci., 22, 681 .
[Dhar 2020] Dhar, N.; Sarangapani, S.; Reddy, V.A.; Kumar, N.; Panicker, D.; Jin, J.; Chua, N.H.; Sarojam, R. Characterization of a sweet basil acyltransferase involved in eugenol biosynthesis (2020), J. Exp. Bot., 71, 3638-3652 .
[Yahyaa 2019] Yahyaa, M.; Berim, A.; Nawade, B.; Ibdah, M.; Dudareva, N.; Ibdah, M. Biosynthesis of methyleugenol and methylisoeugenol in Daucus carota leaves characterization of eugenol/isoeugenol synthase and O-methyltransferase (2019), Phytochemistry, 159, 179-189 .
[Singh 2020] Singh, P.; Kalunke, R.M.; Shukla, A.; Tzfadia, O.; Thulasiram, H.V.; Giri, A.P. Biosynthesis and tissue-specific partitioning of camphor and eugenol in Ocimum kilimandscharicum (2020), Phytochemistry, 177, 112451 .
[Rezaie 2020] Rezaie, R.; Abdollahi Mandoulakani, B.; Fattahi, M. Cold stress changes antioxidant defense system, phenylpropanoid contents and expression of genes involved in their biosynthesis in Ocimum basilicum L (2020), Sci. Rep., 10, 5290 .